Organism: Saccharomyces cerevisiae S288C
EC: 2.7.8.7
General function: Involved in magnesium ion binding
Specific function: Catalyzes the transfer of a 4'-phosphopantetheine moiety from coenzyme A to a serine residue of acceptor proteins, such as alpha-aminoadipate reductase. Necessary for alpha-aminoadipate reductase activity

Metabolites:
Adenosine 3',5'-diphosphate

Gene Ontology:
Function: binding; ion binding; cation binding; metal ion binding; magnesium ion binding; holo-[acyl-carrier-protein] synthase activity; catalytic activity; transferase activity; transferase activity, transferring phosphorus-containing groups; phosphotransferase activity, for other substituted phosphate groups
Process: macromolecule biosynthetic process; metabolic process; biosynthetic process

References:
PMID 8654981, PMID 8585324, PMID 9169869, PMID 17322287, PMID 10320345, PMID 14562106

Protein: L-aminoadipate-semialdehyde dehydrogenase-phosphopantetheinyl transferase (LYS5, YGL154C, UniProt P50113); also called AASD-PPT